Pathway figure: CTNNAL1 participates in the regulation of mucus overproduction in HDM‐induced asthma mouse model through the YAP‐ROCK2 pathway
Paper: CTNNAL1 participates in the regulation of mucus overproduction in HDM‐induced asthma mouse model through the YAP‐ROCK2 pathway. Di Wu, et al. J Cell Mol Med. 2022 Mar;26(5):1656-1671. PMC8899158, F9
Candidate Homo sapiens genes, from OCR of the figure and alias matching: CTNNAL1, ROCK2, MUC5AC, IL4
Candidate Mus musculus genes, from OCR of the figure and alias matching: Ctnnal1, Rock2, Muc5ac, Il4, ac

Caption: Schematic model of CTNNAL1 mediating mucus hypersecretion through YAP‐ROCK2 signalling pathway. In asthmatic model, CTNNAL1 deficiency stimulated YAP expression, which translocated into nucleus and bound with ROCK2 promoter. ROCK2 led to the expression of MUC5AC, IL‐4 and IL‐13 increased, which secreted from airway epithelial cells into airway lumen
